Pathway figure: Metabolic pathway of 2-Phenylethanol (2-PE) production in Saccharomyces cerevisiae
Paper: Sensing, Uptake and Catabolism of L-Phenylalanine During 2-Phenylethanol Biosynthesis via the Ehrlich Pathway in Saccharomyces cerevisiae. Jun Dai, et al. Front Microbiol. 2021;12:601963. PMC7947893, F3

Caption: Metabolic pathway of 2-Phenylethanol (2-PE) production in Saccharomyces cerevisiae. The Ehrlich pathway (red) and phenylpyruvate pathway (the combination of red and blue) produce 2-PE. PEP, phosphoenolpyruvate; PYR, pyruvate; E4P, erythrose-4-phosphate; DAHP, 3-deoxy-D-arabinoheptulosonate; DHQ, 3-dehydroquinate; DHS, 3-dehydroshikimate; SHK, shikimate; S3P, shikimate-3-phosphate; EPSP, 5-enolpyruvyshikimate-3-phosphate; CHR, chorismite; L-Phe, L-phenylalanine; PPA, phenylpyruvate; PAAL, phenylacetaldehyde; and 2-PE, 2-phenylethanol. 1, phospho-2-dehydro-3-deoxyheptonate aldolase ARO3/4; 2, pentafunctional AROM polypeptide ARO1; 3, chorismate synthase ARO2; 4, chorismate mutase ARO7; 5, prephenate dehydratase PHA2; 6, aminotransferase ARO8/9; 7, decarboxylase ARO10; 8, dehydrogenase ADH; 9, citrate T-cell target antigen CTT1/2; 10, aconitase ACO1; 11, isocitrate dehydrogenase IDH1/2; 12, NAD-dependent glutamate dehydrogenase 2 GDH2; 13, NADP-dependent glutamate dehydrogenase 3 GDH3; 14, NADH-dependent glutamate synthase 1 GLT1; and 15, glutamate-ammonia ligase GLN1.
